D-alanine degradation in Methylobacterium sp. (strain 4-46)

Class: Amino-acid degradation

Sub-pathway: NH(3) and pyruvate from D-alanine
Step 1 of 1: D-amino acid dehydrogenase, gene dadA (M446_2122), UniProt B0UBI8, EC 1.4.99.-
  a D-alpha-amino acid + A + H2O = a 2-oxocarboxylate + AH2 + NH4(+) [RHEA:18125]
  Cofactors: FAD
  Function: Oxidative deamination of D-amino acids.
